ASXL1 (ASXL transcriptional regulator 1)
Homo sapiens, CollecTRI

Content: signed transcription factor to target gene interactions collected from curated and text-mined resources

Activated targets (4):
- CDKN2B (cyclin dependent kinase inhibitor 2B): SIGNOR; PMID 26470845
- CDKN2A (cyclin dependent kinase inhibitor 2A): SIGNOR; PMID 29967380
- RARA (retinoic acid receptor alpha): SIGNOR; PMID 16606617
- FABP4 (fatty acid binding protein 4): TRRUST (sign from the factor's usual mode); PMID 21047783

Repressed targets (1):
- HOXA9 (homeobox A9): SIGNOR; PMID 22897849
